ModelSEED biochemistry: compounds

(+)-epigallocatechin (cpd34539): formula C15H14O7, charge 0, mass 306.271; SMILES Oc1cc(O)c2c(c1)O[C@@H](c1cc(O)c(O)c(O)c1)[C@@H](O)C2; InChIKey XMOCLSLCDHWDHP-WFASDCNBSA-N; synonyms (2S,3S)-epigallocatechin; MetaCyc CPD-19101; reaction: 2 NADP + (+)-epigallocatechin <=> 2 NADPH + 3 H+ + Ephdine (rxn45909)
Enerzer (cpd34542): formula C12H13N3O2, charge 0, mass 231.254; SMILES Cc1cc(C(=O)NNCc2ccccc2)no1; InChIKey XKFPYPQQHFEXRZ-UHFFFAOYSA-N; synonyms Isocarboxazid; Marplan; Marplon; isocarboxazid; MetaCyc CPD-17676
2,5-dimethylphenol (cpd34544): formula C8H10O, charge 0, mass 122.166; SMILES Cc1ccc(C)c(O)c1; InChIKey NKTOLZVEWDHZMU-UHFFFAOYSA-N; synonyms 2,5-xylenol; MetaCyc CPD-16609; reaction: NADH + O2 + H+ + 2,5-dimethylphenol => H2O + NAD + 5-(hydroxymethyl)-2-methylphenol (rxn44202)
4'-S-hydroxy-alpha-ionylideneethanol (cpd34545): formula C15H24O2, charge 0, mass 236.353; SMILES CC1=C[C@@H](O)CC(C)(C)[C@H]1/C=C/C(C)=C\CO; InChIKey ONQIEZIIEVPSQJ-IVLWJBKXSA-N; MetaCyc CPD-20089
cetoniacytone A (cpd34546): formula C9H11NO5, charge 0, mass 213.19; SMILES CC(=O)N=C1CC(=O)[C@]2(CO)O[C@@H]2[C@H]1O; InChIKey PFYGLQBTXYBQJU-YIZRAAEISA-N; MetaCyc CPD-17535
oryzalide B (cpd34547): formula C19H28O4, charge 0, mass 320.428; SMILES C=C1[C@@H]2CCC3[C@@](CCC4C(C)(C)C(=O)O[C@@H](O)[C@]43C)(C2)[C@H]1O; InChIKey QINXJSIKYUBGSE-WCGIQSCQSA-N; MetaCyc CPD-16735
C95 dolichol diphosphate (cpd34548): formula C95H155O7P2, charge -3, mass 1471.213; SMILES CC(C)=CCC/C(C)=C/CC/C(C)=C/CC/C(C)=C\CC/C(C)=C\CC/C(C)=C\CC/C(C)=C\CC/C(C)=C\CC/C(C)=C\CC/C(C)=C\CC/C(C)=C\CC/C(C)=C\CC/C(C)=C\CC/C(C)=C\CC/C(C)=C\CC/C(C)=C\CC/C(C)=C\CC/C(C)=C\CCC(C)CCOP(=O)([O-])OP(=O)([O-])[O-]; InChIKey PLZIFRPVMUGVSY-JLBBURDMSA-K; synonyms dolichol-19 diphosphate; MetaCyc CPD-17848
african-3-ene (cpd34553): formula C15H24, charge 0, mass 204.355; SMILES CC1=CC[C@H]2C1CC(C)(C)C[C@@H]1C[C@@]12C; InChIKey LOWGZUQIXFZBPD-YKURLNKLSA-N; MetaCyc CPD-20165
hapalindole H (cpd34554): formula C21H24N2, charge 0, mass 304.434; SMILES [C-]#[N+][C@@H]1[C@H]2c3c[nH]c4cccc(c34)C(C)(C)[C@@H]2CC[C@]1(C)C=C; InChIKey SLUFHMQYBPOTFZ-LKRGOLFISA-N; synonyms (6aR,9R,10R,10aR)-9-ethenyl-10-isocyano-6,6,9-trimethyl-2,2a,6,6a,7,8,9,10,10a,10c-decahydronaphtho[1,2,3-cd]indole; MetaCyc CPD-20800; ChEBI 140440; reaction: 3-geranyl-3-[(Z)-2-isocyanoethenyl]-1H-indole <=> hapalindole H (rxn47881)
2'-O-methylguanosine (cpd34555): formula C11H15N5O5, charge 0, mass 311.297; SMILES CO[C@@H]1[C@H](O)[C@@H](CO)O[C@H]1n1cnc2c(=O)[nH]c(N)nc21; InChIKey OVYNGSFVYRPRCG-KQYNXXCUSA-N; MetaCyc CPD-20407
6'-chloromelleolide F (cpd34556): formula C23H29ClO6, charge 0, mass 436.931; SMILES Cc1c(Cl)c(O)cc(O)c1C(=O)O[C@@H]1C[C@]2(C)[C@H]3CC(C)(C)C[C@H]3C=C(CO)[C@]12O; InChIKey NSKSXJALDJPPSI-PPUVGZBRSA-N; MetaCyc CPD-20141; ChEBI 167713; reaction: O2 + H+ + Cl- + FADH2 + melleolide F => 2 H2O + FAD + 6'-chloromelleolide F (rxn47999)
nafuredin (cpd34557): formula C22H32O4, charge 0, mass 360.492; SMILES CC[C@H](C)/C=C/C=C(\C)C[C@@H](C)/C=C/C=C/[C@H]1OC(=O)[C@H](O)[C@@H]2O[C@]12C; InChIKey NMEGHQQRWKBPQO-IMNRXHEYSA-N; MetaCyc CPD-15892
citreoisocoumarin (cpd34558): formula C14H14O6, charge 0, mass 278.261; SMILES CC(=O)C[C@@H](O)Cc1cc2cc(O)cc(O)c2c(=O)o1; InChIKey OSPHTXUUCFLMQA-SECBINFHSA-N; MetaCyc CPD-18256; reaction: 2 H+ + NADH-P-OR-NOP + CPD-18265 <=> ACP + NAD-P-OR-NOP + citreoisocoumarin (rxn45286)
(E)-2,4,6-trimethyltetracos-2-enoyl-CoA (cpd34559): formula C48H82N7O17P3S, charge -4, mass 1154.194; SMILES CCCCCCCCCCCCCCCCCC[C@H](C)C[C@H](C)/C=C(\C)C(=O)SCCNC(=O)CCNC(=O)[C@H](O)C(C)(C)COP(=O)([O-])OP(=O)([O-])OC[C@H]1O[C@@H](n2cnc3c(N)ncnc32)[C@H](O)[C@@H]1OP(=O)([O-])[O-]; InChIKey WZHGNXKRUDLHOX-DUPGOJFYSA-J; synonyms C27-mycolipenyl-CoA; MetaCyc CPD-18564; reaction: O2 + Donor-H2 + 2,4,6-trimethyl-tetracosyl-CoA <=> 2 H2O + Acceptor + (E)-2,4,6-trimethyltetracos-2-enoyl-CoA (rxn42814)
3,3',5,5'-tetramethoxy-1,1'-bi(cyclohexa-2,5-dien-1-ylidene)-4,4'-dione (cpd34560): formula C16H16O6, charge 0, mass 304.299; SMILES COC1=CC(=C2C=C(OC)C(=O)C(OC)=C2)C=C(OC)C1=O; InChIKey WASNBVDBYSQBPH-UHFFFAOYSA-N; synonyms 3,3',5,5'-tetramethoxydiphenoquinone; TMPQ; cerulignone; coerulignone; MetaCyc CPD-19233; reaction: O2 + 2 2,6-Dimethoxyphenol => 2 H2O + 3,3',5,5'-tetramethoxy-1,1'-bi(cyclohexa-2,5-dien-1-ylidene)-4,4'-dione (rxn46907)
NaNH4HPO4 &middot, 4H2O (cpd34561): synonyms NaNH4HPO4 - 4H2O; ammonium sodium hydrogenphosphate tetrahydrate; ammonium sodium phosphate dibasic tetrahydrate; MetaCyc CPD0-2622
(-)-dihydrokaempferol (cpd34562): formula C15H12O6, charge 0, mass 288.256; SMILES O=C1c2c(O)cc(O)cc2O[C@@H](c2ccc(O)cc2)[C@@H]1O; InChIKey PADQINQHPQKXNL-CABCVRRESA-N; MetaCyc CPD-15886; reaction: O2 + 2-Oxoglutarate + (2R)-4',5,7-trihydroxyflavan-4-one => CO2 + Succinate + (-)-dihydrokaempferol (rxn43440)
distichamine (cpd34563): formula C18H20NO5, charge 1, mass 329.352; SMILES COC1=CC(=O)[C@@]23CC[NH+](Cc4c2cc2c(c4OC)OCO2)[C@@H]3C1; InChIKey FNYADSSSNOZMIA-KDOFPFPSSA-O; MetaCyc CPD-19441
capsidiol 3-acetate (cpd34564): formula C17H26O3, charge 0, mass 278.391; SMILES C=C(C)[C@@H]1CC=C2[C@H](O)C[C@@H](OC(C)=O)[C@@H](C)[C@@]2(C)C1; InChIKey SLKXYDPIYYJVRG-MNGYRCLDSA-N; MetaCyc CPD-20621
N-acetyl-L-serine (cpd34568): formula C5H8NO4, charge -1, mass 146.122; SMILES CC(=O)N[C@@H](CO)C(=O)[O-]; InChIKey JJIHLJJYMXLCOY-BYPYZUCNSA-M; synonyms N-acetylserine; NN-acetylserine; MetaCyc CPD-20329
(R)-1-pyrroline-5-carboxylate (cpd34569): formula C5H6NO2, charge -1, mass 112.108; SMILES O=C([O-])[C@H]1CCC=N1; InChIKey DWAKNKKXGALPNW-SCSAIBSYSA-M; synonyms D-1-pyrroline-5-carboxylate; D-delta1-pyrroline-5-carboxylate; MetaCyc CPD-15303
des-methyl avenacin A-1 (cpd34570): formula C54H81NO21, charge 0, mass 1080.228; SMILES C[C@]1(CO)[C@@H]2CC[C@]3(C)[C@H](C[C@H]4O[C@]45[C@@H]4C[C@@](C)(C=O)[C@@H](OC(=O)c6ccccc6N)C[C@]4(C)[C@@H](O)C[C@]53C)[C@@]2(C)CC[C@@H]1O[C@@H]1OC[C@H](O[C@@H]2O[C@H](CO)[C@@H](O)[C@H](O)[C@H]2O)[C@H](O)[C@H]1O[C@@H]1O[C@H](CO)[C@@H](O)[C@H](O)[C@H]1O; InChIKey CHCABZDCRBQQCY-TZLKGKMXSA-N; MetaCyc CPD-16624; reaction: 1-O-beta-D-Glucopyranosyl anthranilate + des-acyl avenacin A <=> D-Glucose + des-methyl avenacin A-1 (rxn43854)
(15Z)-phycobiliviolin (cpd34575): formula C33H36N4O6, charge -2, mass 584.671; SMILES C=CC1=C(C)C(=O)N[C@H]1Cc1[nH]c(/C=C2\N=C(/C=C3\NC(=O)C(CC)=C3C)C(C)=C2CCC(=O)[O-])c(CCC(=O)[O-])c1C; InChIKey TXDMUDAXGMSXPS-LEMNHUOGSA-L; synonyms (15Z)-phycoviolobilin; MetaCyc CPD-17225
beta-L-digitoxopyranose (cpd34578): formula C6H12O4, charge 0, mass 148.158; SMILES C[C@@H]1O[C@H](O)C[C@@H](O)[C@H]1O; InChIKey FDWRIIDFYSUTDP-FSIIMWSLSA-N; synonyms beta-L-digitoxose; MetaCyc CPD-17822
4,9,13,17,21-pentamethyldocosa-2,4,6,8,12,16,20-heptaenal (cpd34580): formula C27H40O, charge 0, mass 380.612; SMILES CC(C)=CCC/C(C)=C/CC/C(C)=C/CC/C(C)=C/C=C/C=C(C)/C=C/C=O; InChIKey VQHATESDHNVPAE-WMPWPAICSA-N; MetaCyc CPD-21214
beta-D-galactosyl-cholate (cpd34581): formula C30H50O10, charge 0, mass 570.719; SMILES C[C@H](CCC(=O)O[C@@H]1O[C@H](CO)[C@H](O)[C@H](O)[C@H]1O)[C@H]1CC[C@H]2[C@@H]3[C@H](O)C[C@@H]4C[C@H](O)CC[C@]4(C)[C@H]3C[C@H](O)[C@]12C; InChIKey ACXJWSBMVQOROW-TVJXPAMASA-N; MetaCyc CPD-19691; reaction: Cholate + UDP-D-galactopyranose <=> UDP + beta-D-galactosyl-cholate (rxn44028)
(+)-(1(10)E,4E,6S,7R)-germacradien-6-ol (cpd34584): formula C15H26O, charge 0, mass 222.37; SMILES C/C1=C\[C@@H](O)[C@@H](C(C)C)CC/C(C)=C/CC1; InChIKey PXMCURAOQSNMOZ-AHNWEQDZSA-N; synonyms (1S,2E,6E,10R)-3,7-dimethyl-10-(propan-2-yl)cyclodeca-2,6-dien-1-ol; MetaCyc CPD-20086; ChEBI 137564; reaction: H2O + Farnesyldiphosphate => PPi + (+)-(1(10)E,4E,6S,7R)-germacradien-6-ol (rxn46663)
2-{1-[(4-Amino-2-methyl-5-pyrimidinyl)methyl]-2-methyl-1,2-dihydro-3-pyridinyl}ethanol (cpd34585): formula C14H20N4O, charge 0, mass 260.338; SMILES Cc1ncc(CN2C=CC=C(CCO)C2C)c(N)n1; InChIKey UZLPMHGCXVJFGY-UHFFFAOYSA-N; synonyms neopyrithiamine; pyrithiamin; pyrithiamine; MetaCyc CPD-15777; reaction: H2O + Acceptor + 2-{1-[(4-Amino-2-methyl-5-pyrimidinyl)methyl]-2-methyl-1,2-dihydro-3-pyridinyl}ethanol <=> Toxopyrimidine + Donor-H2 + 2-(2-methylpyridin-3-yl)ethanol (rxn48177)
12-epi-fischerindole I (cpd34586): formula C21H22N2, charge 0, mass 302.418; SMILES [C-]#[N+]C1=C2c3c([nH]c4ccccc34)C(C)(C)[C@H]2CC[C@@]1(C)C=C; InChIKey QAVLYINJNFTSMS-LHSJRXKWSA-N; MetaCyc CPD-20819
12-ethyl-8-propylbacteriochlorophyll e (cpd34587): formula C51H62MgN4O5, charge 0, mass 834.372; SMILES CCCC1=C(C=O)C2=Cc3c(C(C)O)c(C)c4[n]3[Mg]35<-[N]2=C1C=c1c(CC)c2c([n]13)=C(CC2=O)C1=[N]->5C(=C4C)[C@@H](C)[C@@H]1CCC(=O)OC/C=C(\C)CC/C=C(\C)CCC=C(C)C; MetaCyc CPD-18873; reaction: H+ + Farnesyldiphosphate + 12-ethyl-8-propylbacteriochlorophyllide e <=> PPi + 12-ethyl-8-propylbacteriochlorophyll e (rxn42655)
dimethyl thiosulfinate (cpd34590): formula C2H6OS2, charge 0, mass 110.189; SMILES CSS(C)=O; InChIKey RRGUMJYEQDVBFP-UHFFFAOYSA-N; MetaCyc CPD-17445; reaction: 2 methanesulfenate => H2O + dimethyl thiosulfinate (rxn47730)
(+)-(13S)-kolavelool (cpd34592): formula C20H34O, charge 0, mass 290.488; SMILES C=CC(C)(O)CC[C@]1(C)[C@@H](C)CC[C@]2(C)C(C)=CCC[C@@H]12; InChIKey YBDUXZKWDIUNSG-OMQSBVIBSA-N; MetaCyc CPD-20434
4,6-pyruvyl-alpha-D-galactosyl-(1->4)-beta-D-glucoronosyl-(1->3)-2-O-acetyl-alpha-D-galactosyl-(1->3)-alpha-L-fucosyl-(1->4)-2,3-di-O-acetyl-alpha-L-fucosyl-(1->3)-beta-D-glucosyl-diphosphoundecaprenol (cpd34593): formula C100H154O41P2, charge -4, mass 2074.239; SMILES C/C=C(/C)CC/C=C(/C)CC/C=C(/C)CC/C=C(/C)CC/C=C(/C)CC/C=C(/C)CC/C=C(/C)CC/C=C(/C)CC/C=C(\C)CC/C=C(\C)CC/C=C(\C)COP(=O)([O-])OP(=O)([O-])O[C@H]1O[C@@H](CO)[C@H](O)[C@@H](O[C@H]2O[C@H](C)[C@H](O[C@H]3O[C@H](C)[C@H](O)[C@H](O[C@@H]4O[C@@H](CO)[C@@H](O)[C@@H](O[C@H]5O[C@@H](C(=O)[O-])[C@H](O[C@H]6O[C@@H]7CO[C@@](C)(C(=O)[O-])O[C@@H]7[C@H](O)[C@H]6O)[C@@H](O)[C@@H]5O)[C@@H]4OC(C)=O)[C@H]3O)[C@H](OC(C)=O)[C@H]2OC(C)=O)[C@@H]1O; InChIKey VRBLAEPDLAUEPF-JTQKSKHNSA-J; synonyms M-antigen (variant) monomer undecaprenyl diphosphate; MetaCyc CPD-21531; reaction: 4,6-pyruvyl-alpha-D-galactosyl-(1->4)-beta-D-glucoronosyl-(1->3)-2-O-acetyl-alpha-D-galactosyl-(1->3)-alpha-L-fucosyl-(1->4)-2,3-di-O-acetyl-alpha-L-fucosyl-(1->3)-beta-D-glucosyl-diphosphoundecaprenol + core oligosaccharide-lipid A (E. coli K-12 core type) (no GlcNAc) <=> Bactoprenyl diphosphate + MLPS (rxn43786)
7-O-deacetylbryostatin 1 (cpd34594): formula C45H66O16, charge 0, mass 863.007; SMILES CCC/C=C/C=C/C(=O)O[C@H]1/C(=C/C(=O)OC)C[C@H]2C[C@H]([C@@H](C)O)OC(=O)C[C@H](O)C[C@@H]3C[C@H](O)C(C)(C)[C@](O)(C[C@@H]4C/C(=C/C(=O)OC)C[C@H](/C=C/C(C)(C)[C@]1(O)O2)O4)O3; InChIKey LIPGUSBNMQRYNL-IZBIBDMISA-N; synonyms bryostatin 2; MetaCyc CPD-21476
C100 dolichol phosphate (cpd34595): formula C100H163O4P, charge -2, mass 1460.359; SMILES CC(C)=CCC/C(C)=C/CC/C(C)=C/CC/C(C)=C\CC/C(C)=C\CC/C(C)=C\CC/C(C)=C\CC/C(C)=C\CC/C(C)=C\CC/C(C)=C\CC/C(C)=C\CC/C(C)=C\CC/C(C)=C\CC/C(C)=C\CC/C(C)=C\CC/C(C)=C\CC/C(C)=C\CC/C(C)=C\CC/C(C)=C\CCC(C)CCOP(=O)([O-])[O-]; InChIKey ANYZAZFGBISMDO-MUXRWCLXSA-L; synonyms dolichol-20 phosphate; MetaCyc CPD-17829
(2R,4R,6R)-2,4,6-trimethyltetracosanoate (cpd34596): formula C27H53O2, charge -1, mass 409.714; SMILES CCCCCCCCCCCCCCCCCC[C@@H](C)C[C@@H](C)C[C@@H](C)C(=O)[O-]; InChIKey CHPNWWIYWJBRKU-TWJOJJKGSA-M; synonyms (2R,4R,6R)-2,4,6-trimethyltetracosanoic acid; C27 mycocerosate; C27 mycocerosic acid; MetaCyc CPD-19331
core oligosaccharide (E. coli R2 core type) (cpd34597): formula C69H111NO64P2, charge -6, mass 2040.552; SMILES CC(=O)N[C@H]1[C@@H](O[C@H]2[C@@H](O[C@H]3[C@@H](O[C@@H]4[C@@H](O)[C@@H](O[C@@H]5[C@H](O)[C@H](O[C@@H]6[C@H](O)[C@@H](O[C@H]7[C@@H]([C@H](O)CO)O[C@@](O)(C(=O)[O-])C[C@H]7O[C@]7(C(=O)[O-])C[C@@H](O)[C@@H](O)[C@@H]([C@H](O)CO)O7)O[C@H]([C@@H](O)CO)[C@H]6OP(=O)([O-])[O-])O[C@H]([C@H](O)CO[C@H]6O[C@H]([C@@H](O)CO)[C@@H](O)[C@H](O)[C@@H]6O)[C@H]5OP(=O)([O-])[O-])O[C@H](CO[C@H]5O[C@H](CO)[C@H](O)[C@H](O)[C@H]5O)[C@H]4O)O[C@H](CO)[C@@H](O)[C@@H]3O)O[C@H](CO)[C@@H](O)[C@@H]2O)O[C@H](CO)[C@@H](O)[C@@H]1O; InChIKey MRPKCMAXZRDLIB-KUKTZNFISA-H; MetaCyc CPD-21363